EC 1.1.1.61: 4-hydroxybutyrate dehydrogenase (BRENDA)
Reaction: 4-hydroxybutanoate + NAD+ = succinate semialdehyde + NADH + H+
Class: Oxidoreductases > Acting on the CH-OH group of donors > With NAD+ or NADP+ as acceptor
Synonyms: 4HBD, gamma-hydroxybutyrate dehydrogenase, gbd, GHBDH, NAD-dependent 4-hydroxybutyrate dehydrogenase, PGN 0724 protein, succinate semialdehyde reductase, uncharacterized oxidoreductase YihU, yihU
KEGG pathways: Biosynthesis of secondary metabolites; Butanoate metabolism; Glycolysis / Gluconeogenesis; Microbial metabolism in diverse environments; Pyruvate metabolism
BRENDA pathways: CO2 fixation in Crenarchaeota; glutamate and glutamine metabolism
MetaCyc pathways: 3-hydroxypropanoate/4-hydroxybutanate cycle; 4-aminobutanoate degradation IV; 4-aminobutanoate degradation V; crotonyl-CoA/ethylmalonyl-CoA/hydroxybutyryl-CoA cycle (engineered); succinate fermentation to butanoate

Protein in Escherichia coli: yihU (P0A9V8) [Saito 2009]
Natural substrates and products in Escherichia coli: gamma-hydroxybutyrate + NAD+ <=> succinic semialdehyde + NADH + H+ [Saito 2009]; succinic semialdehyde + NADH + H+ <=> gamma-hydroxybutyrate + NAD+ (succinic semialdehyde is the preferred substrate) [Saito 2009]
Substrates and products in Escherichia coli: 3-hydroxypropane sulfonate + NAD+ -> ? + NADH [Saito 2009]; 3-hydroxypropane sulfonate + NAD+ <=> ? + NADH + H+ [Saito 2009]; methylglyoxal + NAD+ -> ? + NADH [Saito 2009]; methylglyoxal + NAD+ <=> ? + NADH + H+ [Saito 2009]; no activity with D-glycerate and 3-hydroxypropanoate [Saito 2009]; succinic semialdehyde + NADH + H+ <=> 4-hydroxybutyrate + NAD+ [Saito 2009]
Cofactors in Escherichia coli: NAD+ [Saito 2009]; NADH [Saito 2009]; NADH (the NADH-dependent succinic semialdehyde reductase activity is 4fold higher than that with NADPH) [Saito 2009]
Metals and ions in Escherichia coli: no significant differences in the activity are observed when using different divalent metals (Mg2+, Mn2+, Ca2+, Co2+, and Zn2+) [Saito 2009]
KM in Escherichia coli: 1 mM for 3-hydroxypropane sulfonate [Saito 2009]; 1 mM for 3-hydroxypropane sulfonate (in 100 mM Tris-HCl buffer (pH 8.8), at 37°C) [Saito 2009]; 4.3 mM for Succinic semialdehyde [Saito 2009]; 4.3 mM for Succinic semialdehyde (in 100 mM MOPS-KOH buffer (pH 7.2), at 37°C) [Saito 2009]; 9 mM for methylglyoxal [Saito 2009]; 9 mM for methylglyoxal (in 100 mM Tris-HCl buffer (pH 8.8), at 37°C) [Saito 2009]; 102 mM for 4-hydroxybutyrate [Saito 2009]; 102 mM for gamma-hydroxybutyrate (in 100 mM Tris-HCl buffer (pH 8.8), at 37°C) [Saito 2009]
Specific activity in Escherichia coli: 0.062 µmol/min/mg (substrate: gamma-hydroxybutyrate) [Saito 2009]; 0.067 µmol/min/mg (substrate: methylglyoxal) [Saito 2009]; 0.2 µmol/min/mg (substrate: succinic semialdehyde) [Saito 2009]; 9 µmol/min/mg (substrate: 3-hydroxypropane sulfonate) [Saito 2009]
Function in Escherichia coli: malfunction (a yihU deletion mutant displays reduced tolerance to the cytotoxic effects of exogenous addition of succinic semialdehyde) [Saito 2009]; metabolism (the enzyme is involved in the metabolism of succinic semialdehyde, and other potentially toxic intermediates that may accumulate under stress conditions in Escherichia coli) [Saito 2009]
Subunits in Escherichia coli: homotetramer (4 * 31154, calculated from amino acid sequence) [Saito 2009]
Molecular weight in Escherichia coli: 31154 Da (4 * 31154, calculated from amino acid sequence) [Saito 2009]; 143000 Da (gel filtration) [Saito 2009]
Cloning in Escherichia coli: expressed as a histidine-tagged recombinant protein in Escherichia coli [Saito 2009]
Purification in Escherichia coli: purified using cobalt-based immobilized TALON metal affinity chromatography resins with a gravity-flow column [Saito 2009]
Names used in Escherichia coli: gamma-hydroxybutyrate dehydrogenase [Saito 2009]; GHBDH [Saito 2009]; uncharacterized oxidoreductase YihU [Saito 2009]; yihU [Saito 2009]

Protein in Cupriavidus necator: studied in [Bravo 2004]; gbd (Q59104) [Taxon 2020]
Natural substrates and products in Cupriavidus necator: 4-hydroxybutanoate + NADP+ -> succinate semialdehyde + NADPH + H+ [Bravo 2004]
Substrates and products in Cupriavidus necator: ethanol + NADP+ -> ethanal + NADPH + H+ [Bravo 2004]; 4-hydroxybutanoate + NAD+ -> succinate semialdehyde + NADH + H+ [Taxon 2020]
Activators (+) in Cupriavidus necator: nudix hydrolase (at optimal pH 9.0, the GHBDH reaction is activated about 2fold by saturating purified nudix hydrolases, namely Bacillus methanolicus activator (ACT, UniProt: I3EA59) and Escherichia coli NudF (UniProt Q93K97) proteins. At physiological pH values of about 7.0, ACT activates by more than 3.5-fold) [Taxon 2020]
Inhibitors (-) in Cupriavidus necator: NADH (product inhibition, mixed type inhibition) [Taxon 2020]; succinate semialdehyde (product inhibition, mixed type inhibition with respect to NAD+, competititve with respect to 4-hydroxybutanoate) [Taxon 2020]
Ki in Cupriavidus necator: 0.0084 mM for succinate semialdehyde (substrate 4-hydroxybutanoate, pH 9, 23°C) [Taxon 2020]; 0.0118 mM for succinate semialdehyde (substrate NAD+, pH 9, 23°C) [Taxon 2020]; 0.0236 mM for NADH (substrate NAD+, pH 9, 23°C) [Taxon 2020]; 0.0933 mM for NADH (substrate 4-hydroxybutanoate, pH 9, 23°C) [Taxon 2020]
KM in Cupriavidus necator: 2.19 mM for gamma-hydroxybutyrate (pH 8.5, 23°C) [Bravo 2004]; 14 mM for ethanol (pH 8.5, 23°C) [Bravo 2004]; 0.045 mM for NAD+ (pH 9.0, 23°C) [Taxon 2020]; 0.52 mM for 4-hydroxybutanoate (pH 9.0, 23°C) [Taxon 2020]
Variants in Cupriavidus necator: D193A (loss of more than 99% of activity compared to wild-type) [Taxon 2020]; H197A (loss of more than 99% of activity compared to wild-type) [Taxon 2020]; H261A (loss of more than 99% of activity compared to wild-type) [Taxon 2020]; H280A (loss of more than 99% of activity compared to wild-type) [Taxon 2020]
Molecular weight in Cupriavidus necator: 40500 Da (calculated from the predicted amino acid sequence of the native enzyme) [Bravo 2004]; 66000 Da (fusion protein, SDS-PAGE, calculated mass) [Bravo 2004]
pH optimum in Cupriavidus necator: 9 [Taxon 2020]
Thermal stability in Cupriavidus necator: -80 °C (stable for indefinite timespan) [Bravo 2004]; 4 °C (stable for at least 21 days, 60% of activity after 3.5 months) [Bravo 2004]
Stability in Cupriavidus necator: addition of ammonium sulfate, glycerol, 2-mercaptoethanol, dithiothreitol, glutathione, or EDTA reduces activity during storage [Bravo 2004]
Crystal structure in Cupriavidus necator: homology modeling of structure [Taxon 2020]
Cloning in Cupriavidus necator: expressed in Escherichia coli pLysS as stable fusion protein [Bravo 2004]
Application in Cupriavidus necator: analysis (dipstick assay for the detection of gamma-hydroxybutyrate in alcoholic beverages) [Bravo 2004]
Names used in Cupriavidus necator: gbd [Taxon 2020]; GHBDH [Taxon 2020]; NAD-dependent 4-hydroxybutyrate dehydrogenase [Taxon 2020]

Protein in Porphyromonas gingivalis: studied in [Yoshida 2015]
Natural substrates and products in Porphyromonas gingivalis: succinate semialdehyde + NADH + H+ -> 4-hydroxybutanoate + NAD+ [Yoshida 2015]; succinate semialdehyde + NADPH + H+ -> 4-hydroxybutanoate + NADP+ [Yoshida 2015]
Cofactors in Porphyromonas gingivalis: NADH (NADH is a more favorable cofactor for the enzyme than NADPH) [Yoshida 2015]; NADPH (NADH is a more favorable cofactor for the enzyme than NADPH) [Yoshida 2015]
Metals and ions in Porphyromonas gingivalis: Mn2+ (most favorable metal ion for enzymatic activity) [Yoshida 2015]
KM in Porphyromonas gingivalis: 0.15 mM for succinate semialdehyde (with NADH as cosubstrate, at pH 8.0 and 37°C) [Yoshida 2015]; 0.41 mM for NADH (with NADH as cosubstrate, at pH 8.0 and 37°C) [Yoshida 2015]
kcat in Porphyromonas gingivalis: 1329 s-1 for succinate semialdehyde (with NADH as cosubstrate, at pH 8.0 and 37°C) [Yoshida 2015]
Subunits in Porphyromonas gingivalis: monomer (1 * 37000, SDS-PAGE) [Yoshida 2015]
Molecular weight in Porphyromonas gingivalis: 37000 Da (1 * 37000, SDS-PAGE) [Yoshida 2015]; 42000 Da (gel filtration) [Yoshida 2015]
pH optimum in Porphyromonas gingivalis: 8 [Yoshida 2015]
pH range in Porphyromonas gingivalis: 7-9 (more than 80% activity between pH 7.0 and 9.0) [Yoshida 2015]
Cloning in Porphyromonas gingivalis: expressed in Escherichia coli BL21 cells [Yoshida 2015]
Purification in Porphyromonas gingivalis: glutathione Sepharose column chromatography [Yoshida 2015]
Names used in Porphyromonas gingivalis: PGN 0724 protein [Yoshida 2015]; succinate semialdehyde reductase [Yoshida 2015]

Protein in Clostridium kluyveri: studied in [Wolff 1995]
Substrates and products in Clostridium kluyveri: 4-hydroxybutanoate + NAD+ <=> succinate semialdehyde + NADH + H+ [Wolff 1995]; succinate semialdehyde + NADH + H+ <=> 4-hydroxybutanoate + NAD+ [Wolff 1995]
Metals and ions in Clostridium kluyveri: Cu (monomeric units contains two atoms) [Wolff 1995]; Fe (monomeric unit contains one atom) [Wolff 1995]
Inhibitors (-) in Clostridium kluyveri: oxygen [Wolff 1995]
KM in Clostridium kluyveri: 0.055 mM for 4-hydroxybutanoate [Wolff 1995]; 0.15 mM for NADH [Wolff 1995]; 0.56 mM for succinate semialdehyde [Wolff 1995]; 0.67 mM for NAD+ [Wolff 1995]
Subunits in Clostridium kluyveri: dimer (2 * 41600, SDS-PAGE) [Wolff 1995]
Molecular weight in Clostridium kluyveri: 41600 Da (2 * 41600, SDS-PAGE) [Wolff 1995]; 86000 Da (gel filtration) [Wolff 1995]
pH optimum in Clostridium kluyveri: 6.1 (reduction of 4-hydroxybutanoate) [Wolff 1995]; 9.4 (oxidation of 4-hydroxybutanoate) [Wolff 1995]

Protein in Arabidopsis thaliana: GLYR1 (Q9LSV0) [Breitkreuz 2003]
Natural substrates and products in Arabidopsis thaliana: succinate semialdehyde + NAD(P)H + H+ -> 4-hydroxybutanoate + NAD(P)+ (important in oxidative stress tolerance) [Breitkreuz 2003]
Substrates and products in Arabidopsis thaliana: succinate semialdehyde + NAD(P)H + H+ -> 4-hydroxybutanoate + NAD(P)+ [Breitkreuz 2003]
Cofactors in Arabidopsis thaliana: NAD(P)H [Breitkreuz 2003]
Source tissue in Arabidopsis thaliana: flower [Breitkreuz 2003]; leaf [Breitkreuz 2003]; root [Breitkreuz 2003]; silique [Breitkreuz 2003]
Molecular weight in Arabidopsis thaliana: 30300 Da (calculated from predicted amino acid sequence) [Breitkreuz 2003]
pI in Arabidopsis thaliana: 6 (calculated from predicted amino acid sequence) [Breitkreuz 2003]
Cloning in Arabidopsis thaliana: complementation experiments with a succinic semialdehyde dehydrogenase deficient yeast strain uga2, complemented yeast is able to use gamma-aminobutyrate as nitrogen source [Breitkreuz 2003]

Protein in Pseudomonas sp.: studied in [Nirenberg 1960]
Natural substrates and products in Pseudomonas sp.: 4-hydroxybutanoate + NAD+ <=> succinate semialdehyde + NADH + H+ [Nirenberg 1960]
Cofactors in Pseudomonas sp.: NAD+ [Nirenberg 1960]; NADH [Nirenberg 1960]
Inhibitors (-) in Pseudomonas sp.: p-chloromercuribenzoate (10 mM leads to 50% inhibition) [Nirenberg 1960]
pH optimum in Pseudomonas sp.: 7 (reduction of 4-hydroxybutanoate) [Nirenberg 1960]; 10.5 (oxidation of 4-hydroxybutanoate) [Nirenberg 1960]

Protein in Escherichia coli K12 BW25113: yihU (P0A9V8) [Saito 2009]
Substrates and products in Escherichia coli K12 BW25113: 3-hydroxypropane sulfonate + NAD+ -> ? + NADH [Saito 2009]; methylglyoxal + NAD+ -> ? + NADH [Saito 2009]; succinic semialdehyde + NADH + H+ <=> 4-hydroxybutyrate + NAD+ [Saito 2009]

Protein in Porphyromonas gingivalis ATCC 33277: studied in [Yoshida 2015]
Natural substrates and products in Porphyromonas gingivalis ATCC 33277: succinate semialdehyde + NADH + H+ -> 4-hydroxybutanoate + NAD+ [Yoshida 2015]; succinate semialdehyde + NADPH + H+ -> 4-hydroxybutanoate + NADP+ [Yoshida 2015]

References:
[Nirenberg 1960] Nirenberg, M.W.; Jakoby, W.B. Enzymatic utilization of gamma-hydroxybutyric acid (1960), J. Biol. Chem., 235, 954-960.
[Wolff 1995] Wolff, R.A.; Kenealy W.R. Purification and characterization of the oxygen-sensitive 4-hydroxybutanoate dehydrogenase from Clostridium kluyveri (1995), Protein Expr. Purif., 6, 206-212.
[Breitkreuz 2003] Breitkreuz, K.E.; Allan, W.L.; Van Cauwenberghe, O.R.; Jakobs, C.; Talibi, D.; Andre, B.; Shelp, B.J. A novel gamma-hydroxybutyrate dehydrogenase: identification and expression of an Arabidopsis cDNA and potential role under oxygen deficiency (2003), J. Biol. Chem., 278, 41552-41556.
[Bravo 2004] Bravo, D.T.; Harris, D.O.; Parsons, S.M. Reliable, sensitive, rapid and quantitative enzyme-based assay for gamma-hydroxybutyric acid (GHB) (2004), J. Forensic Sci., 49, 379-387.
[Saito 2009] Saito, N.; Robert, M.; Kochi, H.; Matsuo, G.; Kakazu, Y.; Soga, T.; Tomita, M. Metabolite profiling reveals YihU as a novel hydroxybutyrate dehydrogenase for alternative succinic semialdehyde metabolism in Escherichia coli (2009), J. Biol. Chem., 284, 16442-16451.
[Yoshida 2015] Yoshida, Y.; Sato, M.; Nagano, K.; Hasegawa, Y.; Okamoto, T.; Yoshimura, F. Production of 4-hydroxybutyrate from succinate semialdehyde in butyrate biosynthesis in Porphyromonas gingivalis (2015), Biochim. Biophys. Acta, 1850, 2582-2591.
[Taxon 2020] Taxon, E.S.; Halbers, L.P.; Parsons, S.M. Kinetics aspects of Gamma-hydroxybutyrate dehydrogenase (2020), Biochim. Biophys. Acta Proteins Proteom., 1868, 140376 .